Organism: Homo sapiens
Location: Cell membrane; Multi-pass membrane protein; Cell junction; tight junction
General function: Involved in structural molecule activity
Specific function: Plays a major role in tight junction-specific obliteration of the intercellular space, through calcium- independent cell-adhesion activity
Domains: PMP22_Claudin (PF00822)

Associated metabolites
Calcium

Gene Ontology
Component: cell part; membrane; membrane part; plasma membrane part; cell junction; cell-cell junction; occluding junction; tight junction
Function: structural molecule activity

References
PMID 15815621

Protein: Putative claudin-24 (gene CLDN24, UniProt A6NM45, HMDBP07607, locus 4q35.1)